EC 2.3.1.304: poly[(R)-3-hydroxyalkanoate] polymerase (BRENDA) (part 6 of 6)
Reaction: (3R)-3-hydroxyacyl-CoA + poly[(R)-3-hydroxyalkanoate]n = CoA + poly[(R)-3-hydroxyalkanoate]n+1

Protein in Cupriavidus necator DSM 428: phaC (P23608) (i.e. Ralstonia eutropha) [Chek 2019, Miyahara 2019, Sudo 2020, Du 2017]; phaC (P23608) [Satoh 2022]
Natural substrates and products in Cupriavidus necator DSM 428: (3R)-3-hydroxyacyl-CoA + poly[(R)-3-hydroxyalkanoate]n -> CoA + poly[(R)-3-hydroxyalkanoate]n+1 [Satoh 2022]
Substrates and products in Cupriavidus necator DSM 428: structure-function relationship of PhaCs, and substrate specificity, overview [Chek 2019]; (R,S)-3-hydroxybutyryl-CoA + 3-hydroxypropionate -> poly(3-hydroxybutyrate-co-3-hydroxypropionate) + CoA [Satoh 2022]; (R,S)-3-hydroxybutyryl-CoA + 4-hydroxy-2-methylbutyrate -> poly(3-hydroxybutyrate-co-4-hydroxy-2-methylbutyrate) + CoA [Satoh 2022]; (R,S)-3-hydroxybutyryl-CoA + 5-hydroxyvalerate -> poly(3-hydroxybutyrate-co-5-hydroxyvalerate) + CoA [Satoh 2022]; (R,S)-3-hydroxypropionyl-CoA + 6-hydroxyhexanoate -> poly(3-hydroxybutyrate-co-6-hydroxyhexanoate) + CoA [Satoh 2022]

Protein in Burkholderia sp. USM (JCM 15050): studied in [Lau 2012]
Substrates and products in Burkholderia sp. USM (JCM 15050): (3R)-3-hydroxyacyl-CoA + poly[(R)-3-hydroxybutyrate]n -> CoA + poly[(R)-3-hydroxybutyrate]n+1 [Lau 2012]; the transformant Cupriavidus necator PHB-4 harbouring Burkholderia sp. enzyme gene accumulates poly(3-hydroxybutyrate-co-4-hydroxybutyrate) with 4-hydroxybutyrate monomer as high as up to 87 mol% from sodium 4-hydroxybutyrate. The wild type Burkholderia sp. does not have the ability to produce this copolymer [Lau 2012]
Specific activity in Burkholderia sp. USM (JCM 15050): 0.151 µmol/min/mg (native enzyme, at pH 8.0 and 30°C) [Lau 2012]; 0.243 µmol/min/mg (recombinant enzyme expressed in Cupriavidus necator PHB-4, at pH 8.0 and 30°C) [Lau 2012]
Cloning in Burkholderia sp. USM (JCM 15050): expressed in Cupriavidus necator PHB-4 [Lau 2012]
Names used in Burkholderia sp. USM (JCM 15050): PHA synthase [Lau 2012]; PhaC [Lau 2012]

Protein in Haloferax mediterranei: phaE (I3R9Z3), phaC (I3R9Z4) (subunit PhaE and PhaC) [Lu 2008]
Natural substrates and products in Haloferax mediterranei: the enzyme is responsible for synthesis of poly(3-hydroxybutyrate-co-3-hydroxyvalerate) [Lu 2008]
Substrates and products in Haloferax mediterranei: (R)-3-hydroxybutyryl-CoA + [(R)-3-hydroxybutanoate]n -> [(R)-3-hydroxybutanoate](n+1) + CoA [Lu 2008]
Localisation in Haloferax mediterranei: poly(3-hydroxybutyrate-co-3-hydroxyvalerate) granule (PhaEHme and PhaCHme proteins are strongly bound to the granules) [Lu 2008]
Subunits in Haloferax mediterranei: PHA synthase is composed of PhaC and PhaE subunits [Lu 2008]
Cloning in Haloferax mediterranei: cloning of the gene cluster (phaECHme) encoding a polyhydroxyalkanoate (PHA) synthase in Haloferax mediterranei CGMCC 1.2087 via thermal asymmetric interlaced PCR [Lu 2008]
Names used in Haloferax mediterranei: class III PHA synthase [Lu 2008]

Protein in Pseudomonas chlororaphis: phaC1 (C0LD26) (gene phaC1Ps6-19) [Yang 2011]
Natural substrates and products in Pseudomonas chlororaphis: 3-hydroxyacyl-CoA + [(R)-3-hydroxyacyl]n -> [(R)-3-hydroxyacyl]n+1 + CoA [Yang 2011]
Variants in Pseudomonas chlororaphis: E130D/S325T/S477G/Q481K (the type II PHA synthase 1 is engineered to accept short-chain-length hydroxyacyl-CoAs including lactyl-CoA and 3-hydroxybutyryl-CoA as substrates and support the synthesis of P(3HB-co-LA) by site-directed mutagenesis of four sites, i.e. E130, S325, S477, and Q481) [Yang 2011]
Cloning in Pseudomonas chlororaphis: gene phaC1Ps6-19, DNA and amino acid sequence determination and analysis, phylogenetic analysis, expression of mutant E130D/S325T/S477G/Q481K in Escherichia coli strain XL-1 Blue [Yang 2011]
Names used in Pseudomonas chlororaphis: type II PHA synthase [Yang 2011]; type II PhaC1 [Yang 2011]; type II Pseudomonas PHA synthase 1 [Yang 2011]

Protein in Janthinobacterium sp. UMAB-58: isolated from Antarctica [Tan 2020a]
Substrates and products in Janthinobacterium sp. UMAB-58: PHA biosynthesis and in vitro PhaC enzymatic assay results show that the uncharacterized putative PHA synthase from Janthinobacterium sp. UMAB-58 is not funtional [Tan 2020a]
Function in Janthinobacterium sp. UMAB-58: evolution (the Janthinobacterium isolates carry a Class I and an uncharacterized putative PHA synthase genes. The uncharacterized putative PHA synthase gene in the Janthinobacterium isolates falls into a separate clade from the ordinary Class I, II, III and IV clades of PHA synthase (PhaC) phylogenetic tree. Multiple sequence alignment shows that the uncharacterized putative PHA synthase gene contains all the highly conserved amino acid residues and the proposed catalytic triad of PHA synthase. Proposal of the uncharacterized PHA synthase as the new Class V PhaC) [Tan 2020a]
Cloning in Janthinobacterium sp. UMAB-58: cloning from the PHAC cluster, DNA and amino acid sequence determination and analysis, phylogenetic analysis, genotyping, recombinant expression in the PHA-negative mutant of Cupriavidus necator PHB-4 shows that the enzyme is not functional [Tan 2020a]
Names used in Janthinobacterium sp. UMAB-58: PHA synthase [Tan 2020a]; PhaC [Tan 2020a]; polyhydroxyalkanoate synthase [Tan 2020a]

Protein in Synechocystis sp. PCC 6803: studied in [Sudesh 2002]
Substrates and products in Synechocystis sp. PCC 6803: (3R)-3-hydroxybutyryl-CoA + poly[(R)-3-hydroxybutyrate]n -> CoA + poly[(R)-3-hydroxybutyrate]n+1 [Sudesh 2002]; no activity with (R)-3-hydroxypropionate and (R)-3-hydroxyvalerate [Sudesh 2002]
Function in Synechocystis sp. PCC 6803: metabolism (polyhydroxyalkanoate synthase is not the rate limiting enzyme of polyhydroxyalkanoate biosynthesis in Synechocystis sp. PCC6803) [Sudesh 2002]
Cloning in Synechocystis sp. PCC 6803: expressed in Escherichia coli S17-1 cells [Sudesh 2002]
Names used in Synechocystis sp. PCC 6803: PHA synthase [Sudesh 2002]; polyhydroxyalkanoate synthase synthase [Sudesh 2002]

Protein in Aeromonas hydrophila: studied in [Hu 2007]
Substrates and products in Aeromonas hydrophila: (3R)-3-hydroxybutyryl-CoA + poly[(R)-3-hydroxyhexanoate] -> CoA + poly[(R)-3-hydroxybutyrate-co-3-hydroxyhexanoate] [Hu 2007]
Source tissue in Aeromonas hydrophila: culture condition:lauric acid-grown cell [Hu 2007]
Cloning in Aeromonas hydrophila: expressed in a PHA-negative mutant of Pseudomonas putida [Hu 2007]
Names used in Aeromonas hydrophila: PHA synthase [Hu 2007]; PhaC [Hu 2007]; type I polyhydroxyalkanoate synthase [Hu 2007]

Protein in Desmonostoc muscorum: studied in [Sharma 2006]
Substrates and products in Desmonostoc muscorum: 3-hydroxybutyryl-CoA + [3-hydroxybutanoate]n -> [3-hydroxybutanoate](n+1) + CoA [Sharma 2006]
Activators (+) in Desmonostoc muscorum: acetyl phosphate (activates the enzyme and the level of activation is dependent on the concentration of acetyl phosphate supplementation) [Sharma 2006]
KM in Desmonostoc muscorum: 0.0802 mM for 3-hydroxybutyryl-CoA [Sharma 2006]
Names used in Desmonostoc muscorum: PHB synthase [Sharma 2006]; poly-beta-hydroxybutyrate synthase [Sharma 2006]

Protein in Halobacteriaceae: 28 strains belonging to 15 genera in the family Halobacteriaceae [Han 2010]
Natural substrates and products in Halobacteriaceae: 3-hydroxyacyl-CoA + [(R)-3-hydroxyacyl]n -> [(R)-3-hydroxyacyl]n+1 + CoA [Han 2010]
Function in Halobacteriaceae: evolution (28 strains belonging to 15 genera in the family Halobacteriaceae, sequence comparisons, phylogenetic analysis, and analyses of conserved regions of type III PHA synthases, overview) [Han 2010]; physiological function (PHA accumulation rates in the differnt strains harboring type III PHA synthases, overview) [Han 2010]
Cloning in Halobacteriaceae: 28 strains belonging to 15 genera in the family Halobacteriaceae, sequence comparisons, phylogenetic analysis, overview [Han 2010]
Names used in Halobacteriaceae: type III PHA synthase [Han 2010]

Protein in Bacillus sp. INT005: phaC (Q8GI81) [Miyahara 2019]
Variants in Bacillus sp. INT005: establishment of Escherichia coli as a microbial secretion platform for 3-hydroxybutyrate oligomer and its end-capped forms using chain transfer reaction-mediated polyhydroxyalkanoate synthases, overview [Miyahara 2019]
Temperature optimum in Bacillus sp. INT005: 30 °C (in vivo assay at) [Miyahara 2019]
Cloning in Bacillus sp. INT005: gene phaC, recombinant expression in Escherichia coli strain BW25113 and in its mutant variant BW25113 DELTAadhE, a alcohol dehydrogenase-deficient mutant strain. The heterologous expression of Bacillus sp. INT005 Pha synthase leads to a low secretory production of 3-hydroxybutyrate, but a large amount of 3-hydroxybutyrate oligomers in relation to 3-hydroxybutyrate monomers in the wild-type and mutant BW25113 strains. 3HBOs are secreted by the recombinant BW25113 and BW25113 DELTAadhE strains [Miyahara 2019]
Names used in Bacillus sp. INT005: PHA synthase [Miyahara 2019]; polyhydroxyalkanoate synthase [Miyahara 2019]

Protein in Delftia acidovorans: phaC (O87110) (i.e. Pseudomonas acidovorans) [Miyahara 2019]
Variants in Delftia acidovorans: establishment of Escherichia coli as a microbial secretion platform for 3-hydroxybutyrate oligomer and its end-capped forms using chain transfer reaction-mediated polyhydroxyalkanoate synthases, overview [Miyahara 2019]
Temperature optimum in Delftia acidovorans: 30 °C (in vivo assay at) [Miyahara 2019]
Cloning in Delftia acidovorans: gene phaC, recombinant expression in Escherichia coli strain BW25113 and in its mutant variant BW25113 DELTAadhE, a alcohol dehydrogenase-deficient mutant strain. The heterologous expression of Delftia acidovorans Pha synthase leads to a low secretory production of 3-hydroxybutyrate and a very large amount of 3-hydroxybutyrate oligomers in relation to 3-hydroxybutyrate monomers in the wild-type and mutant BW25113 strains. 3HBOs are secreted by the recombinant BW25113 and BW25113 DELTAadhE strains [Miyahara 2019]
Names used in Delftia acidovorans: PHA synthase [Miyahara 2019]; polyhydroxyalkanoate synthase [Miyahara 2019]

Protein in Aquitalea sp. USM4: studied in [Lim 2021]
Natural substrates and products in Aquitalea sp. USM4: (3R)-3-hydroxyacyl-CoA + poly[(R)-3-hydroxyalkanoate]n -> CoA + poly[(R)-3-hydroxyalkanoate]n+1 [Lim 2021]
Variants in Aquitalea sp. USM4: deletion of 13 amino acids from the C-terminus greatly affects the catalytic activity of the enzyme, retaining 1.1-7.4% of the total activity [Lim 2021]
Cloning in Aquitalea sp. USM4: expressed in Cupriavidus necator strain PHB-4 [Lim 2021]
Names used in Aquitalea sp. USM4: PHA synthase [Lim 2021]; PhaC [Lim 2021]

Protein in Hydrogenophaga pseudoflava NBRC-102513: A0A4P6X2C3 [Venkateswar Reddy 2017]
Natural substrates and products in Hydrogenophaga pseudoflava NBRC-102513: (R)-3-hydroxybutanoyl-CoA + [(R)-3-hydroxybutanoate]n -> [(R)-3-hydroxybutanoate]n+1 + CoA [Venkateswar Reddy 2017]; the bacteria produce homo-polymer [poly-3-hydroxybutyrate (P3HB)] when only acetate is used as carbon source, and it produces co-polymer [poly-(3-hydroxybutyrate-co-3-hydroxyvalerate) P(3HB-co-3HV)] by addition of co-substrate propionate. Evaluation of PHA production by Pseudomonas pseudoflava strain NBRC-102513 from wastewater containing diverse volatile fatty acids (VFA), common products of various wastewaters. Analysis of the PHA spectrum produced from different carbon sources, NMR study, overview. MW and polydispersity index (PDI, Mw/Mn) of the P3HB produced by Pseudomonas pseudoflava is 17.63 kDa and 3.3 respectively. MW and PDI of the co-polymer P(3HB-co-3HV) produced by Pseudomonas pseudoflava is 52.33 kDa and 5.7 respectively. The Mw of the standard P(3HB-co-3HV) is 110 kDa, and PDI is 4.3. Pseudomonas pseudoflava can produce biopolymers with relatively lower dispersity [Venkateswar Reddy 2017]
Substrates and products in Hydrogenophaga pseudoflava NBRC-102513: (3R)-3-hydroxybutyryl-CoA + poly[(R)-3-hydroxybutyrate]n -> CoA + poly[(R)-3-hydroxybutyrate]n+1 [Venkateswar Reddy 2017]; (3R)-3-hydroxybutyryl-CoA + poly[(R)-3-hydroxyvalerate] -> CoA + poly[(R)-3-hydroxybutyrate-co-3-hydroxyvalerate] [Venkateswar Reddy 2017]

Protein in Azotobacter vinelandii: studied in [Mok 2021]
Substrates and products in Azotobacter vinelandii: (3R)-3-hydroxybutyryl-CoA + poly[4-hydroxybutyrate] -> CoA + poly[(R)-3-hydroxybutyrate-co-4-hydroxybutyrate] [Mok 2021]
Cloning in Azotobacter vinelandii: expressed in Cupriavidus necator strain PHB-4 [Mok 2021]
Names used in Azotobacter vinelandii: PHA synthase [Mok 2021]; PhaC [Mok 2021]

Protein in Desulfococcus multivorans: studied in [Hai 2004]
Cloning in Desulfococcus multivorans: constructs of phaCDm alone (pBBRMCS-2::phaCDm) and of phaEDmCDm (pBBRMCS-2::phaEDmCDm) in various vectors are obtained and transferred to several strains of Escherichia coli, as well as to the PHA-negative mutants PHB-4 and GPp104 of Ralstonia eutropha and Pseudomonas putida, respectively. In cells of the recombinant strains harboring phaEDmCDm small but significant amounts (up to 1.7% of cell dry matter) of poly(3-hydroxybutyrate) and of PHA synthase activity (up to 1.5 U/mg protein) are detected. Hybrid synthases consisting of PhaCDm and PhaE of Thiococcus pfennigii or Synechocystis sp. strain PCC 6308 are also constructed and are shown to be functionally active [Hai 2004]
Names used in Desulfococcus multivorans: class III PHA synthase [Hai 2004]; PhaEC [Hai 2004]

Protein in Halopiger aswanensis DSM 13151: studied in [Hezayen 2002]
Substrates and products in Halopiger aswanensis DSM 13151: (R)-3-hydroxybutyryl-CoA + [(R)-3-hydroxybutanoate]n -> [(R)-3-hydroxybutanoate](n+1) + CoA (PHB synthase exhibits positive cooperativity) [Hezayen 2002]; 3-hydroxyvaleryl-CoA, 4-hydroxybutyryl-CoA, and 3-hydroxydecanoyl-CoA are not accepted as substrates [Hezayen 2002]

Protein in Chlorogloeopsis fritschii: phaC (Q8RTL8) (PhaC; PCC 6912) [Hai 2001]
Cloning in Chlorogloeopsis fritschii: entire PHA synthase structural gene of Chlorogloeopsis fritschii PCC 6912 is cloned, sequenced and heterologously expressed in Escherichia coli [Hai 2001]
Names used in Chlorogloeopsis fritschii: type-III PHA synthase [Hai 2001]

Protein in Crocosphaera subtropica ATCC 51142: PCC7424_0497 (B7KDE2) (PCC 8303 and PCC 8801; PCC7424_0497 (B7KDE2): subunit PhaC; strains PCC 7424) [Hai 2001]
Cloning in Crocosphaera subtropica ATCC 51142: a central region of the phaC gene of Cyanothece sp. strain PCC 8303 is cloned, sequenced and heterologously expressed in Escherichia coli [Hai 2001]
Names used in Crocosphaera subtropica ATCC 51142: type-III PHA synthase [Hai 2001]

Protein in Synechococcus sp.: phaC (Q8RT55) (PCC 6715; phaC (Q8RT55): strains MA19) [Hai 2001]
Cloning in Synechococcus sp.: entire PHA synthase structural gene of Synechococcus sp. strain MA19 is cloned, sequenced and heterologously expressed in Escherichia coli [Hai 2001]
Names used in Synechococcus sp.: type-III PHA synthase [Hai 2001]

Protein in Cupriavidus necator H16 / ATCC 23440 / NCIB 10442 / S-10-1: studied in [Cho 2012]; phaC (P23608) [Thomson 2013, Ochi 2013]
Natural substrates and products in Cupriavidus necator H16 / ATCC 23440 / NCIB 10442 / S-10-1: 3-hydroxybutyryl-CoA + [(R)-3-hydroxybutanoate]n -> [(R)-3-hydroxybutanoate]n+1 + CoA [Cho 2012]

Protein in Priestia megaterium NBRC15308: D2Z0B9 [Tomizawa 2011]
Natural substrates and products in Priestia megaterium NBRC15308: 3-hydroxybutyryl-CoA + [(R)-3-hydroxybutanoate]n -> [(R)-3-hydroxybutanoate]n+1 + CoA (PhaRCBm synthesizes (R)-3-hydroxybutanoate, P(3HB), with a relatively high molecular weight, Mn = 890000) [Tomizawa 2011]
Substrates and products in Priestia megaterium NBRC15308: 3-hydroxybutyryl-CoA + [(R)-3-hydroxybutanoate]n -> [(R)-3-hydroxybutanoate]n+1 + CoA [Tomizawa 2011]

Protein in Marinobacter sp.: U7P2T8 (class I enzyme) [Foong 2014]
Function in Marinobacter sp.: physiological function (enzyme is able to produce poly(3-hydroxybutyrate) in recombinant Cupriavidus necator PHB-negative mutant under the control of the phaC1 promoter from Cupriavidus necator H16) [Foong 2014]
Names used in Marinobacter sp.: Q667_12980 [Foong 2014]

Protein in Pseudomonas aeruginosa P-5: H6VX88, H6VX89 [Woo 2016]
Substrates and products in Pseudomonas aeruginosa P-5: analysis of enzyme substrate chain length specificity, overview. PhaC1P-5 prefers only medium chain-length 3-hydroxyalkanoates for polymerization [Woo 2016]; analysis of enzyme substrate chain length specificity, overview. Enzyme PhaC2P-5 incorporates both 3-hydroxyalkanoate monomers and medium-chain-length 3-hydroxyalkanoates into polyhydoxyalkanoate (PHA) [Woo 2016]

Protein in Pseudomonas stutzeri 1317: studied in [Shen 2011, Qin 2007]
Substrates and products in Pseudomonas stutzeri 1317: (3R)-3-hydroxybutyryl-CoA + poly[(R)-3-hydroxybutyrate]n -> CoA + poly[(R)-3-hydroxybutyrate]n+1 [Shen 2011, Qin 2007]; (3R)-3-hydroxyhexanoyl-CoA + poly[(R)-3-hydroxyhexanoate]n -> CoA + poly[(R)-3-hydroxyhexanoate]n+1 [Qin 2007]

Protein in Anabaena cylindrica: SAG 1403-2 [Hai 2001]
Names used in Anabaena cylindrica: type-III PHA synthase [Hai 2001]

Protein in Gloeocapsa sp.: strain PCC 7428 [Hai 2001]
Names used in Gloeocapsa sp.: type-III PHA synthase [Hai 2001]

Protein in Pseudomonas chlororaphis KCTC 12349: phaC1 (C0LD26) (gene phaC1Ps6-19) [Yang 2011]
Natural substrates and products in Pseudomonas chlororaphis KCTC 12349: 3-hydroxyacyl-CoA + [(R)-3-hydroxyacyl]n -> [(R)-3-hydroxyacyl]n+1 + CoA [Yang 2011]

Protein in Pseudomonas putida KT 2240: ATCC 47054, gene phaC1Ps6-19 [Yang 2011]
Natural substrates and products in Pseudomonas putida KT 2240: 3-hydroxyacyl-CoA + [(R)-3-hydroxyacyl]n -> [(R)-3-hydroxyacyl]n+1 + CoA [Yang 2011]

Protein in Pseudomonas resinovorans KCTC 12498: Q9X5X7 (gene phaC1Ps6-19) [Yang 2011]
Natural substrates and products in Pseudomonas resinovorans KCTC 12498: 3-hydroxyacyl-CoA + [(R)-3-hydroxyacyl]n -> [(R)-3-hydroxyacyl]n+1 + CoA [Yang 2011]

Protein in Rhodospirillum rubrum: studied in [Klask 2015]
Function in Rhodospirillum rubrum: physiological function (heterologous expression of foreign PHA synthases in the single mutant lacking isoform PhaC2 and in a double mutant lacking both isoforms PhaC1 and PhaC2 results in a significant accumulation of polyhydroxybutanoate in all generated strains. Six of the thirteen generated phaC hybrid vectors lead to an increased polyhydroxybutanoate accumulation in the single mutant in comparison to the wild type strain. All recombinant strains of Rthe double mutant harboring heterologous phaC genes accumulate significantly less polyhydroxybutanoate than the recombinant single mutants and the wild type strain. Recombinant strains with higher content of accumulated polyhydroxybutanoate are linked to higher growth rates and higher maximum ODs, due to the light scattering effect of polyhydroxybutanoate granules. All recombinant strains of the double mutant show significantly decreased growth rates and maximum ODs) [Klask 2015]

Protein in Bacillus thuringiensis: IAM 12077 [Gowda 2013]
Activators (+) in Bacillus thuringiensis: upion growth in in N2 deficient medium, cell biomass remains almost steady from 0 h after transfer to production medium till the end of fermentation (120 h), while polyhydroxybutanoate yield shows an increase from 0.533 g/l at 0 h to 4g/l by 48 h and later gradually decreases, with increase in polyhydroxybutanoate accumulation increase from 11% to 77% by 96 h [Gowda 2013]

Protein in Cupriavidus necator 17699: phaC (P23608) (i.e. Ralstonia eutropha) [Chek 2019]
Substrates and products in Cupriavidus necator 17699: structure-function relationship of PhaCs, and substrate specificity, overview [Chek 2019]

Protein in Cupriavidus necator Stanier 337: phaC (P23608) (i.e. Ralstonia eutropha) [Chek 2019, Miyahara 2019, Sudo 2020, Du 2017]
Substrates and products in Cupriavidus necator Stanier 337: structure-function relationship of PhaCs, and substrate specificity, overview [Chek 2019]

Protein in Aeromonas hydrophila CGMCC 0911: studied in [Hu 2007]
Substrates and products in Aeromonas hydrophila CGMCC 0911: (3R)-3-hydroxybutyryl-CoA + poly[(R)-3-hydroxyhexanoate] -> CoA + poly[(R)-3-hydroxybutyrate-co-3-hydroxyhexanoate] [Hu 2007]

Protein in Azotobacter vinelandii ATCC 12837: studied in [Mok 2021]
Substrates and products in Azotobacter vinelandii ATCC 12837: (3R)-3-hydroxybutyryl-CoA + poly[4-hydroxybutyrate] -> CoA + poly[(R)-3-hydroxybutyrate-co-4-hydroxybutyrate] [Mok 2021]

Protein in Anabaena cylindrica SAG 1403-2: SAG 1403-2 [Hai 2001]

Protein in no activity in Cyanothece sp. / no activity in Cyanothece sp. PCC 8955 / no activity in Gloeothece membranacea / no activity in Gloeothece membranacea PCC 6501 / no activity in Stanieria cyanosphaera / no activity in Stanieria cyanosphaera PCC 7437: studied in [Hai 2001]

Protein in Pseudomonas sp. USM4-55: phbC (C0KTZ0) (isolated in Malaysia, gene phbC encoded in the phb operon) [Tan 2010]

Protein in Marinobacter sp. C1S70: U7P2T8 (class I enzyme) [Foong 2014]

Protein in Pseudomonas putida GPo1 / ATCC29347: studied in [Chen 2014]

Protein in uncultured bacterium SC8: A0A0F6WBG5 (uncultured bacterium from limestone soil) [Tai 2015]

Protein in Clostridium acetireducens DSM 10703: A0A1E8EW93, A0A1E8EW64 (Phb synthase subunits PhaC and PhaE) [Fluechter 2019]

Protein in Cupriavidus necator ATCC 17699: phaC (P23608) (i.e. Ralstonia eutropha) [Miyahara 2019, Sudo 2020, Du 2017]

Protein in Hydrogenophilus thermoluteolus DSM 6765 / Hydrogenophilus thermoluteolus TH-1: A0A2Z6DVS4, A0A2Z6DWT1 [Nguyen 2019]

References:
[Hai 2004] Hai, T.; Lange, D.; Rabus, R.; Steinbuchel, A. Polyhydroxyalkanoate (PHA) accumulation in sulfate-reducing bacteria and identification of a class III PHA synthase (PhaEC) in Desulfococcus multivorans (2004), Appl. Environ. Microbiol., 70, 4440-4448.
[Hezayen 2002] Hezayen, F.F.; Steinbuchel, A.; Rehm, B.H. Biochemical and enzymological properties of the polyhydroxybutyrate synthase from the extremely halophilic archaeon strain 56 (2002), Arch. Biochem. Biophys., 403, 284-291.
[Lu 2008] Lu, Q.; Han, J.; Zhou, L.; Zhou, J.; Xiang, H. Genetic and biochemical characterization of the poly(3-hydroxybutyrate-co-3-hydroxyvalerate) synthase in Haloferax mediterranei (2008), J. Bacteriol., 190, 4173-4180.
[Sharma 2006] Sharma, L.; Panda, B.; Singh, A.K.; Mallick, N. Studies on poly-beta-hydroxybutyrate synthase activity of Nostoc muscorum (2006), J. Gen. Appl. Microbiol., 52, 209-214.
[Hai 2001] Hai, T.; Hein, S.; Steinbuchel, A. Multiple evidence for widespread and general occurrence of type-III PHA synthases in cyanobacteria and molecular characterization of the PHA synthases from two thermophilic cyanobacteria: Chlorogloeopsis fritschii PCC 6912 and Synechococcus sp. strain MA19 (2001), Microbiology, 147, 3047-3060.
[Han 2010] Han, J.; Hou, J.; Liu, H.; Cai, S.; Feng, B.; Zhou, J.; Xiang, H. Wide distribution among halophilic archaea of a novel polyhydroxyalkanoate synthase subtype with homology to bacterial type III synthases (2010), Appl. Environ. Microbiol., 76, 7811-7819.
[Yang 2011] Yang, T.H.; Jung, Y.K.; Kang, H.O.; Kim, T.W.; Park, S.J.; Lee, S.Y. Tailor-made type II Pseudomonas PHA synthases and their use for the biosynthesis of polylactic acid and its copolymer in recombinant Escherichia coli (2011), Appl. Microbiol. Biotechnol., 90, 603-614.
[Cho 2012] Cho, M.; Brigham, C.J.; Sinskey, A.J.; Stubbe, J. Purification of polyhydroxybutyrate synthase from its native organism, Ralstonia eutropha: implications for the initiation and elongation of polymer formation in vivo (2012), Biochemistry, 51, 2276-2288.
[Tomizawa 2011] Tomizawa, S.; Hyakutake, M.; Saito, Y.; Agus, J.; Mizuno, K.; Abe, H.; Tsuge, T. Molecular weight change of polyhydroxyalkanoate (PHA) caused by the PhaC subunit of PHA synthase from Bacillus cereus YB-4 in recombinant Escherichia coli (2011), Biomacromolecules, 12, 2660-2666.
[Tan 2010] Tan, Y.; Neo, P.C.; Najimudin, N.; Sudesh, K.; Muhammad, T.S.; Othman, A.S.; Samian, R. Cloning and characterization of poly(3-hydroxybutyrate) biosynthesis genes from Pseudomonas sp. USM 4-55 (2010), J. Basic Microbiol., 50, 179-189.
[Thomson 2013] Thomson, N.; Saika, A.; Ushimaru, K.; Sangiambut, S.; Tsuge, T.; Summers, D.; Sivaniah, E. Efficient production of active polyhydroxyalkanoate synthase in Escherichia coli by coexpression of molecular chaperones (2013), Appl. Environ. Microbiol., 79, 1948-1955.
[Ochi 2013] Ochi, A.; Matsumoto, K.; Ooba, T.; Sakai, K.; Tsuge, T.; Taguchi, S. Engineering of class i lactate-polymerizing polyhydroxyalkanoate synthases from Ralstonia eutropha that synthesize lactate-based polyester with a block nature (2013), Appl. Microbiol. Biotechnol., 97, 3441-3447.
[Foong 2014] Foong, C.; Lau, N.; Deguchi, S.; Toyofuku, T.; Taylor, T.; Sudesh, K.; Matsui, M. Whole genome amplification approach reveals novel polyhydroxyalkanoate synthases (PhaCs) from Japan Trench and Nankai Trough seawater (2014), BMC Microbiol., 14, 318.
[Klask 2015] Klask, C.; Raberg, M.; Heinrich, D.; Steinbüchel, A. Heterologous expression of various PHA synthase genes in Rhodospirillum rubrum (2015), Chem. Biochem. Eng. Q., 29, 75-85.
[Chen 2014] Chen, Y.J.; Tsai, P.C.; Hsu, C.H.; Lee, C.Y. Critical residues of class II PHA synthase for expanding the substrate specificity and enhancing the biosynthesis of polyhydroxyalkanoate (2014), Enzyme Microb. Technol., 56, 60-66.
[Gowda 2013] Gowda, V.; Shivakumar, S. Poly(3)hydroxybutyrate (PHB) production in Bacillus thuringiensis IAM 12077 under varied nutrient limiting conditions and molecular detection of class IV PHA synthase gene by PCR (2013), Int. J. Pharm. Bio Sci., 4, B794-B802.
[Tai 2015] Tai, Y.T.; Foong, C.P.; Najimudin, N.; Sudesh, K. Discovery of a new polyhydroxyalkanoate synthase from limestone soil through metagenomic approach (2015), J. Biosci. Bioeng., 121, 355-364.
[Chek 2019] Chek, M.F.; Hiroe, A.; Hakoshima, T.; Sudesh, K.; Taguchi, S. PHA synthase (PhaC) interpreting the functions of bioplastic-producing enzyme from a structural perspective (2019), Appl. Microbiol. Biotechnol., 103, 1131-1141 .
[Fluechter 2019] Fluechter, S.; Follonier, S.; Schiel-Bengelsdorf, B.; Bengelsdorf, F.R.; Zinn, M. Anaerobic production of poly(3-hydroxybutyrate) and its precursor 3?hydroxybutyrate from synthesis gas by autotrophic clostridia (2019), Biomacromolecules, 20, 3271-3282 .
[Venkateswar Reddy 2017] Venkateswar Reddy, M.; Mawatari, Y.; Onodera, R.; Nakamura, Y.; Yajima, Y.; Chang, Y. Polyhydroxyalkanoates (PHA) production from synthetic waste using Pseudomonas pseudoflava PHA synthase enzyme activity analysis from P. pseudoflava and P. palleronii (2017), Biores. Technol., 234, 99-105 .
[Miyahara 2019] Miyahara, Y.; Hiroe, A.; Tsuge, T.; Taguchi, S. Microbial secretion platform for 3-hydroxybutyrate oligomer and its end-capped forms using chain transfer reaction-mediated polyhydroxyalkanoate synthases (2019), Biotechnol. J., 14, e1900201 .
[Nguyen 2019] Nguyen, T.H.; Ishizuna, F.; Sato, Y.; Arai, H.; Ishii, M. Physiological characterization of poly-beta-hydroxybutyrate accumulation in the moderately thermophilic hydrogen-oxidizing bacterium Hydrogenophilus thermoluteolus TH-1 (2019), J. Biosci. Bioeng., 127, 686-689 .
[Sudo 2020] Sudo, M.; Hori, C.; Ooi, T.; Mizuno, S.; Tsuge, T.; Matsumoto, K. Synergy of valine and threonine supplementation on poly(2-hydroxybutyrate-block-3-hydroxybutyrate) synthesis in engineered Escherichia coli expressing chimeric polyhydroxyalkanoate synthase (2020), J. Biosci. Bioeng., 129, 302-306 .
[Tan 2020a] Tan, I.K.P.; Foong, C.P.; Tan, H.T.; Lim, H.; Zain, N.A.; Tan, Y.C.; Hoh, C.C.; Sudesh, K. Polyhydroxyalkanoate (PHA) synthase genes and PHA-associated gene clusters in Pseudomonas spp. and Janthinobacterium spp. isolated from Antarctica (2020), J. Biotechnol., 313, 18-28 .
[Woo 2016] Woo, S.; Lee, S.; Rhee, Y. Substrate chain-length specificities of polyhydroxyalkanoate synthases PhaC1 and PhaC2 from Pseudomonas aeruginosa P-5 (2016), Korean J. Microbiol., 52, 455-462 .
[Du 2017] Du, J.; Rehm, B. Purification of target proteins from intracellular inclusions mediated by intein cleavable polyhydroxyalkanoate synthase fusions (2017), Microb. Cell Fact., 16, 184 .
[Lau 2012] Lau, N.S.; Sudesh, K. Revelation of the ability of Burkholderia sp. USM (JCM 15050) PHA synthase to polymerize 4-hydroxybutyrate monomer (2012), AMB Express, 2, 41 .
[Shen 2011] Shen, X.W.; Shi, Z.Y.; Song, G.; Li, Z.J.; Chen, G.Q. Engineering of polyhydroxyalkanoate (PHA) synthase PhaC2Ps of Pseudomonas stutzeri via site-specific mutation for efficient production of PHA copolymers (2011), Appl. Microbiol. Biotechnol., 91, 655-665 .
[Qin 2007] Qin, L.; Gao, X.; Liu, Q.; Wu, Q.; Chen, G. Biosynthesis of polyhydroxyalkanoate copolyesters by Aeromonas hydrophila mutant expressing a low-substrate-specificity PHA synthase PhaC2Ps (2007), Biochem. Eng. J., 37, 144-150 .
[Lim 2021] Lim, H.; Chuah, J.A.; Chek, M.F.; Tan, H.T.; Hakoshima, T.; Sudesh, K. Identification of regions affecting enzyme activity, substrate binding, dimer stabilization and polyhydroxyalkanoate (PHA) granule morphology in the PHA synthase of Aquitalea sp. USM4 (2021), Int. J. Biol. Macromol., 186, 414-423 .
[Sudesh 2002] Sudesh, K.; Taguchi, K.; Doi, Y. Effect of increased PHA synthase activity on polyhydroxyalkanoates biosynthesis in Synechocystis sp. PCC6803 (2002), Int. J. Biol. Macromol., 30, 97-104 .
[Hu 2007] Hu, F.; You, S. Inactivation of type I polyhydroxyalkanoate synthase in Aeromonas hydrophila resulted in discovery of another potential PHA synthase (2007), J. Ind. Microbiol. Biotechnol., 34, 255-260 .
[Mok 2021] Mok, P.S.; Chuah, J.A.; Najimudin, N.; Liew, P.W.; Jong, B.C.; Sudesh, K. In vivo characterization and application of the PHA synthase from Azotobacter vinelandii for the biosynthesis of polyhydroxyalkanoate containing 4-hydroxybutyrate (2021), Polymers (Basel), 13, 1576 .
[Satoh 2022] Satoh, K.; Kawakami, T.; Isobe, N.; Pasquier, L.; Tomita, H.; Zinn, M.; Matsumoto, K. Versatile aliphatic polyester biosynthesis system for producing random and block copolymers composed of 2-, 3-, 4-, 5-, and 6-hydroxyalkanoates using the sequence-regulating polyhydroxyalkanoate synthase PhaCAR (2022), Microb. Cell Fact., 21, 84.